Pathway figure: UBASH3B mediated immune suppression
Paper: Investigating the role of UBASH3B in cancer: structural relevance, physiological functions, and therapeutic possibilities. Sophie Werner, et al. J Exp Clin Cancer Res. 2025;44(NA). PMC12398026, F5
Text mining of the figure suggests these Homo sapiens genes: EGF, EGFR, MTOR, ZAP70

Caption: UBASH3B mediated immune suppression. UBASH3B inhibits the activity of the E3 ubiquitin ligase CBL, preventing degradation of receptor tyrosine kinase (RTK)-associated signaling proteins and promoting sustained activation of downstream effectors. RTK signaling leads to activation of JAK3/STAT, PI3K/AKT/mTOR, and RAS/RAF/MEK/MAPK pathways. The MAPK pathway suppresses immune recognition by inhibiting the expression of both major histocompatibility complex (MHC) molecules and T-cell receptor (TCR) signaling components. In tumor cells, MAPK hyperactivation downregulates MHC transcription, thereby reducing antigen presentation. In parallel, EGFR activation also upregulates PD-L1 expression on tumor cells via downstream pathways such as RAF-MEK-MAPK, PI3K/Akt, and JAK/STAT, contributing to T-cell exhaustion and immune evasion. Upon binding of PD-1 by its ligands, PD-L1 expressed on tumor cells, the immunoreceptor tyrosine-based switch motif (ITSM) of PD-1 is phosphorylated, leading to SHP2 recruitment. SHP2 inhibits ZAP70, thereby promoting downstream signaling cascades such as PI3K/AKT/mTOR and RAS/MEK/ERK. Activated EGFR signaling stabilizes the transcriptional activity of HIF-a, which then upregulates VEGF, which limits immune cell infiltration by fostering the accumulation of regulatory T cells (Tregs) and macrophages, all of which contribute to an immunosuppressive tumor microenvironment. Figure created with BioRender.com
